Reaction: L-asparagine (MNXM1107821) [side 1] + Na(+) (MNXM27) [side 1] + L-ornithine (MNXM741175) [side 2] = L-asparagine (MNXM1107821) [side 2] + Na(+) (MNXM27) [side 2] + L-ornithine (MNXM741175) [side 1]
Mass and charge balanced. Transport between compartments.
Compounds:
- L-asparagine (MNXM1107821; chebi:58048), C4H8N2O3, charge 0, SMILES NC(=O)C[C@H]([NH3+])C(=O)[O-]
- Na(+) (MNXM27; chebi:29101), Na, charge 1, SMILES [Na+]
- L-ornithine (MNXM741175; chebi:46911), C5H13N2O2, charge 1, SMILES [NH3+]CCC[C@H]([NH3+])C(=O)[O-]

The same reaction in each source database:
- BiGG: L-Asparagine [cytosol] + Sodium [cytosol] + Ornithine [extracellular] = Ornithine [cytosol] + L-Asparagine [extracellular] + Sodium [extracellular]
- VMH: Sodium [extracellular] + Ornithine [cytosol] + L-asparagine [extracellular] => Sodium [cytosol] + L-asparagine [cytosol] + Ornithine [extracellular]

Names: Y+LAT2 Utilized transport

Source identifiers: BiGG r1969, VMH r1969
MetaNetX MNXR105880
